Causal activity model. Organism: Homo sapiens.

1. ubiquitin-protein transferase activity, enabled by UBE2W [PMID 35893676]
   input: TRIM7 [PMID 35893676]
   occurs in: cytoplasm [PMID 35893676]
   part of: antiviral innate immune response [PMID 35893676]
   provides input for step 2 (UBE2N ubiquitin conjugating enzyme activity) [PMID 35893676]
2. ubiquitin conjugating enzyme activity, enabled by UBE2N [PMID 35893676]
   input: TRIM7 [PMID 35893676]
   occurs in: cytoplasm [PMID 35893676]
   part of: antiviral innate immune response [PMID 35893676]
   provides input for step 3 (TRIM7 ubiquitin protein ligase activity) [PMID 35893676]
3. ubiquitin protein ligase activity, enabled by TRIM7 [PMID 35893676]
   occurs in: cytoplasm [PMID 35893676]
   part of: antiviral innate immune response [PMID 35893676]

Gene products: TRIM7, UBE2N, UBE2W

Model: TRIM7 activation by E2s (Human)